Compound: Dimethirimol
KEGG compound C18784

Properties:
Formula: C11H19N3O
Exact mass: 209.1528
Mol weight: 209.2881

Classification:
Pesticides > Obsolete pesticides > Fungicides > Pyrimidine fungicides

Cross-references:
CAS: 5221-53-4
PubChem: 124489458
ChEBI: 81958
